Recon3D: Hyaluronan metabolism
Organism: Homo sapiens
5 reactions and 7 genes.

- Water + Hyaluronan → D-Glucuronate + Hyaluronan Degradation Product 1 in the lysosome. Beta-Glucuronidase, Lysosomal (EC 3.2.1.31), encoded by GUSB or HYAL3. PMID 3468507, 3924735, 3987656.
- Water + Hyaluronan Degradation Product 1 → N-Acetyl-D-Glucosamine + Hyaluronan Biosynthesis, Precursor 1 in the lysosome. Beta-N-Acetylhexosaminidase, Lysosomal (EC 3.2.1.52), encoded by (HEXA and HEXB) or HEXA or HEXB. PMID 10336991, 11707436, 12562784.
- 2 Water + Hyaluronan Biosynthesis, Precursor 1 → N-Acetyl-D-Glucosamine + D-Glucuronate in the lysosome. Beta-Glucuronidase, Lysosomal (EC 3.2.1.31), encoded by GUSB. PMID 3468507, 3924735, 3987656.
- Uridine-5'-Diphosphate-N-Acetyl-Alpha-D-Glucosamine [cytosol] + Uridine-5'-Diphosphate-Glucuronate [cytosol] → 2 Proton [cytosol] + 2 Uridine Diphosphate [cytosol] + Hyaluronan Biosynthesis, Precursor 1 [extracellular space]. Hyaluronan Synthase (EC 2.4.1.212), encoded by HAS3 or HAS1 or HAS3 or HAS2. PMID 12512858, 8651928, 8798477, 8798544, 9083017.
- Hyaluronan Biosynthesis, Precursor 1 [extracellular space] + Uridine-5'-Diphosphate-N-Acetyl-Alpha-D-Glucosamine [cytosol] + Uridine-5'-Diphosphate-Glucuronate [cytosol] → 2 Proton [cytosol] + 2 Uridine Diphosphate [cytosol] + Hyaluronan [extracellular space]. Hyaluronan Synthase (EC 2.4.1.212), encoded by HAS3 or HAS1 or HAS3 or HAS2. PMID 12512858, 8651928, 8798477, 8798544, 9083017.

Genes: GUSB, HYAL3, HAS3, HAS1, HAS2, HEXA, HEXB